Caption: Rigosertib is a multi-kinase inhibitor that can influence signaling of multiple pathways important for cellular proliferation and survival. Rigosertib inhibits both Plk-1 and PI3K. This could explain rigosertib’s influence on AKT activity, thereby regulating protein synthesis, cell survival, proliferation and metabolism. Rigosertib is also likely to influence the activity of other gene products.
Paper: Real-Time Nanoscale Proteomic Analysis of the Novel Multi-Kinase Pathway Inhibitor Rigosertib to Measure the Response to Treatment of Cancer. Alice C. Fan, et al. Expert Opin Investig Drugs. ;22(11):1495-1509. PMC4111569, F2
Pathway figure: Rigosertib is a multi-kinase inhibitor that can influence signaling of multiple pathways important for cellular proliferation and survival
